Reaction: Dimethylamine + 2-Mercaptoethanesulfonate <-> Methylamine + 2-(Methylthio)ethanesulfonate (SABIO-RK)

Methanosarcina barkeri: dimethylamine-corrinoid protein Co-methyltransferase (EC 2.1.1.249), mtbB1 (P0C0W5). Source: Purification and characterization of dimethylamine:5-hydroxybenzimidazolyl-cobamide methyltransferase from Methanosarcina barkeri Fusaro (PMID 9654067).
  - 2-Mercaptoethanesulfonate + Dimethylamine => 2-(Methylthio)ethanesulfonate + Methylamine; rate law Michaelis-Menten; 37 °C; Km(Dimethylamine) 0.00045 M, concentration(unknown compound) 0.44 mg/ml, concentration(2-Mercaptoethanesulfonate) 0.01 M
  - 2-Mercaptoethanesulfonate + Dimethylamine => 2-(Methylthio)ethanesulfonate + Methylamine; rate law Product inhibition; 37 °C; concentration(2-Mercaptoethanesulfonate) 0.01 M, Ki(Methylamine) 0.0045 M, concentration(unknown compound) 0.44 mg/ml, concentration(Dimethylamine) 0.01 M